SynGO synapse annotation of Napb
Organism: Rattus norvegicus
Type: Gene Ontology causal activity model
Rationale: SNAP= soluble N-ethylmaleimide fusion protein attachment protein. Subcellular fractionation and Western Blot with an isoform-specific antibody against beta-SNAP indicates that beta-SNAP is present in membrane and soluble fractions of synaptosomes (Fig.3). Immunohistochemical analysis indicates the presence of betaSNAP predominantly in synapse-rich regions (e.g. stratum radiatum in the hippocampus, Fig. 4). Pre-embedding electron microscopy of tissue sections and crude synaptic membranes indicates the presence of beta-SNAP in presynaptic plasma membranes, but also postsynaptic densities (Fig. 5+6). Isoform-specific anti-SNAP antibodies were raised to the sequence: C)SIQGDGEGDGDLK (anti-β-SNAP, residues 286-298 of β-SNAP). Immunoblotting analysis demonstrates the specificity of the antibody (Fig.1) 6/6/2017 Pim - More specific annotation to f.i. "postsynaptic density" discussed in similar instances but disregarded by Brose lab. Annotation to "postynapse" is allowed therefore.. Experimental description: Subcellular fractions of rat brain homogenate were prepared according to procedures originally described by...
Gene products: Napb

Annotated activities:
1. activity of Napb [cell fractionation, electron microscopy, immunodetection assay, microscopy, qualitative western immunoblotting: PMID 11718992]
   occurs in: postsynapse (part of brain) [PMID 11718992]